N-acetylmuramate degradation in Bacillus mycoides (strain KBAB4) (Bacillus weihenstephanensis)

Class: Amino-sugar metabolism

Member: N-acetylmuramic acid 6-phosphate etherase, gene murQ (BcerKBAB4_0732), UniProt A9VGE7, EC 4.2.1.126
  N-acetyl-D-muramate 6-phosphate + H2O = N-acetyl-D-glucosamine 6-phosphate + (R)-lactate [RHEA:26410]
  Function: Specifically catalyzes the cleavage of the D-lactyl ether substituent of MurNAc 6-phosphate, producing GlcNAc 6-phosphate and D-lactate.
  Evidence for the pathway: by sequence model
